Disease

Organism: Homo sapiens
Source: Reactome R-HSA-1643685

Biological processes are captured in Reactome by identifying the molecules (DNA, RNA, protein, small molecules) involved in them and describing the details of their interactions. From this molecular viewpoint, human disease pathways have three mechanistic causes: the inclusion of microbially-expressed proteins, altered functions of human proteins, or changed expression levels of otherwise functionally normal human proteins.
The first group encompasses the infectious diseases such as influenza, tuberculosis and HIV infection. The second group involves human proteins modified either by a mutation or by an abnormal post-translational event that produces an aberrant protein with a novel function. Examples include somatic mutations of EGFR and FGFR (epidermal and fibroblast growth factor receptor) genes, which encode constitutively active receptors that signal even in the absence of their ligands, or the somatic mutation of IDH1 (isocitrate dehydrogenase 1) that leads to an enzyme active on 2-oxoglutarate rather than isocitrate, or the abnormal protein aggregations of amyloidosis which lead to diseases such as Alzheimer's.
Infectious diseases are represented in Reactome as microbial-human protein interactions and the consequent events. The existence of variant proteins and their association with disease-specific biological processes is represented by inclusion of the modified protein in a new or variant reaction, an extension to the 'normal' pathway. Diseases which result from proteins performing their normal functions but at abnormal rates can also be captured, though less directly. Many mutant alleles encode proteins that retain their normal functions but have abnormal stabilities or catalytic efficiencies, leading to normal reactions that proceed to abnormal extents. The phenotypes of such diseases can be revealed when pathway annotations are combined with expression or rate data from other sources.
Depending on the biological pathway/process immediately affected by disease-causing gene variants, non-infectious diseases in Reactome are organized into diseases of signal transduction by growth factore receptors and second messengers, diseases of mitotic cell cycle, diseases of cellular response to stress, diseases of programmed cell death, diseases of DNA repair, disorders of transmembrane transporters, diseases of metabolism, diseases of immune system, diseases of neuronal system, disorders of developmental biology, disorders of extracellular matrix organization, and diseases of hemostatis.

Child pathways:
- Diseases of signal transduction by growth factor receptors and second messengers
- Diseases of DNA repair
- Diseases of programmed cell death
- Disorders of transmembrane transporters
- Diseases of Immune System
- Diseases of mitotic cell cycle
- Diseases of metabolism
- Diseases of cellular response to stress
- Diseases of the neuronal system
- Infectious disease
- Disorders of Developmental Biology
- Diseases of hemostasis

Participating genes (sub-pathways included) (2139): 10090, 11236, 11237, 11320, 11325, 11331, 11581, 12202, 47205819, 472406334, 472418861, 472419397, 472423423, 4960, 5046, 5082, 6591, 6771, 6779, 6786, 6881, 6882, 6972, 7335, 7462, 7637, 7999, 8338, 8339, 8340, 8371, 8713, 9093, 9123, 9132, 9502, 9704, 9758, AAAS, ABCA1, ABCA12, ABCA3, ABCA4, ABCB11, ABCB4, ABCB6, ABCC2, ABCC6, ABCC8, ABCC9, ABCD1, ABCD4, ABCG5, ABCG8, ABI1, ABI2, ABL1, ACACA, ACAN, ACAT1, ACE2, ACOT2, ACTB, ACTG1, ACTR2, ACTR3, ACY1, ADA, ADAM10, ADAM17, ADAMTS1, ADAMTS10, ADAMTS12, ADAMTS13, ADAMTS14, ADAMTS15, ADAMTS16, ADAMTS17, ADAMTS18, ADAMTS19, ADAMTS2, ADAMTS20, ADAMTS3, ADAMTS4, ADAMTS5, ADAMTS6, ADAMTS7, ADAMTS8, ADAMTS9, ADAMTSL1, ADAMTSL2, ADAMTSL3, ADAMTSL4, ADAMTSL4-AS1, ADAMTSL5, ADCY1, ADCY2, ADCY3, ADCY4, ADCY5, ADCY6, ADCY7, ADCY8, ADCY9, ADORA2B, ADRM1, AGGF1, AGK, AGO1, AGO2, AGO3, AGO4, AGRN, AGTRAP, AHCY, AHCYL1, AKAP9, AKT1, AKT1S1, AKT2, AKT3, ALDOB, ALG1, ALG11, ALG12, ALG13, ALG14, ALG2, ALG3, ALG6, ALG8, ALG9, ALK, ALYREF, AMER1, AMN, ANAPC1, ANAPC10, ANAPC11, ANAPC15, ANAPC16, ANAPC2, ANAPC4, ANAPC5, ANAPC7, ANO1, ANO10, ANO2, ANO3, ANO4, ANO5, ANO6, ANO7, ANO8, ANO9, ANTXR1, ANTXR2, AP1B1, AP1G1, AP1M1, AP1M2, AP1S1, AP1S2, AP1S3, AP2A1, AP2A2, AP2B1, AP2M1, AP2S1, AP3B1, APBB1IP, APC, APH1A, APH1B, APOA1, APOBEC3G, APP, APRT, AQR, ARAF, AREG, ARF1, ARG1, ARID4A, ARID4B, ARIH1, ARPC1A, ARPC1B, ARPC2, ARPC3, ARPC4, ARPC5, ARRB1, ARRB2, ARSB, ASH2L, ASL, ASS1, ATG14, ATG7, ATIC, ATL2, ATM, ATP1A1, ATP1A2, ATP1A3, ATP1A4, ATP1B1, ATP1B2, ATP1B3, ATP6V1H, ATR, ATRIP, ATRX, AUH, AUP1, AVP, AVPR1A, AVPR1B, AVPR2, AXIN1, AXL, B2M, B3GALT6, B3GAT3, B3GLCT, B4GALT1, B4GALT7, B4GAT1, BAD, BAG2, BAG4, BAIAP2, BANF1, BARD1, BCAN, BCAP31, BCAS2, BCKDHA, BCKDHB, BCKDK, BCL11A, BCL2A1, BCL2L1, BCL2L11, BCR, BDNF, BECN1, BGN, BIN2, BIRC6, BLM, BLNK, BRAF, BRAP, BRCA1, BRCA2, BRD4, BRIP1, BRK1, BRMS1, BSG, BST2, BTC, BTD, BTF3, BTK, BTRC, BUD31, C1GALT1, C1GALT1C1, C1QA, C1QBP, C1S, C3, C3AR1, C4A, C4B, C4BPA, C4BPB, CALM1, CALM2, CALM3, CALR, CAMK2A, CAMK2B, CAMK2D, CAMK2G, CAMK4, CANX, CAPN1, CAPN2, CAPNS1, CAPNS2, CARS1, CASP1, CASP4, CASP8, CASP9, CAST, CAV1, CBL, CBLIF, CBLL1, CBX1, CCAR1, CCNB1, CCNC, CCND1, CCND2, CCND3, CCNE1, CCNE2, CCNH, CCNK, CCNT1, CCNT2, CCR5, CD14, CD163, CD19, CD209, CD247, CD28, CD2BP2, CD300A, CD320, CD33, CD36, CD3G, CD4, CD79A, CD79B, CD80, CD86, CD8B, CD9, CDC16, CDC23, CDC25A, CDC25B, CDC25C, CDC26, CDC27, CDC37, CDC40, CDC42, CDC5L, CDC73, CDH1, CDK19, CDK2, CDK4, CDK5, CDK5R1, CDK6, CDK7, CDK8, CDK9, CDKN1A, CDKN1B, CDKN1C, CDKN2A, CEBPB, CEBPD, CEP43, CFP, CFTR, CGAS, CHD3, CHD4, CHEBI:156377, CHERP, CHMP1A, CHMP2A, CHMP2B, CHMP3, CHMP4A, CHMP4B, CHMP4C, CHMP5, CHMP6, CHMP7, CHST14, CHST3, CHST6, CHSY1, CHUK, CLCN6, CLDN1, CLEC4M, CLEC5A, CLINT1, CLIP1, CLP1, CLTA, CLTC, CLU, CNBP, CNKSR1, CNKSR2, CNTRL, COG1, COMT, CORO1A, CP, CPS1, CPSF1, CPSF2, CPSF3, CPSF4, CPSF6, CPSF7, CRB3, CRBN, CREB1, CREBBP, CRK, CRNKL1, CSF2RA, CSF2RB, CSK, CSNK1A1, CSNK2A1, CSNK2A2, CSNK2B, CSPG4, CSPG5, CSTF1, CSTF2, CSTF2T, CSTF3, CTBP1, CTBP2, CTDP1, CTNNB1, CTNNBL1, CTNND1, CTR9, CTSA, CTSG, CTSL, CUBN, CUL1, CUL3, CUL5, CUX1, CWC15, CWC22, CWC25, CWC27, CX3CR1, CXCR4, CYBA, CYFIP1, CYFIP2, CYP11A1, CYP11B1, CYP11B2, CYP17A1, CYP19A1, CYP1B1, CYP21A2, CYP24A1, CYP26B1, CYP26C1, CYP27A1, CYP27B1, CYP2R1, CYP2U1, CYP4F22, CYP7B1, CYSLTR1, CYSLTR2, DAD1, DAG1, DAXX, DBT, DCN, DCTN1, DCXR, DDOST, DDX20, DDX23, DDX3X, DDX42, DDX46, DDX5, DERL1, DERL2, DERL3, DHDDS, DHH, DHX15, DHX16, DHX38, DHX9, DKK1, DKK2, DKK4, DLD, DLL1, DLL4, DNA2, DNAJA2, DNAJB11, DNAJC10, DNAJC3, DNAJC8, DNMT1, DNMT3A, DNMT3B, DOCK1, DOCK2, DOLK, DPAGT1, DPEP1, DPEP2, DPM1, DPM2, DPM3, DPY30, DUSP10, DUSP16, DUSP6, DUSP7, DUSP8, DUSP9, DVL1, DVL2, DVL3, DYNC1H1, DYNC1I1, DYNC1I2, DYNC1LI1, DYNC1LI2, DYNLL1, DYNLL2, DYNLT1, E2F1, E2F2, E2F3, ECHS1, EDEM2, EED, EEF1A1, EEF1G, EEF2, EFTUD2, EGF, EGFR, EIF2AK2, EIF2AK3, EIF4A1, EIF4A2, EIF4A3, EIF4E, EIF4E3, EIF4G1, EIF4G2, EIF4G3, ELAVL1, ELAVL2, ELK1, ELL, ELMO1, ELMO2, ELOA, ELOA2, ELOB, ELOC, EMC4, EML4, ENO1, ENST00000410687, ENST00000410707, ENTPD1, ENTPD5, EP300, EPCAM, EPGN, EPM2A, EPS15, ERBB2, ERBB3, ERBB4, ERBIN, ERCC2, ERCC3, EREG, ERLEC1, ERLIN1, ERLIN2, ESR1, ESR2, ESRP1, ETV6, EXO1, EXOC1, EXT1, EXT2, EZH2, F10, F11, F12, F2, F5, F8, F9, FADD, FAM114A2, FAM131B, FASLG, FASN, FAU, FBXW7, FCGR1A, FCGR2A, FCGR3A, FDX1, FDX2, FDXR, FEN1, FGA, FGB, FGF1, FGF10, FGF16, FGF17, FGF18, FGF19, FGF2, FGF20, FGF22, FGF23, FGF3, FGF4, FGF5, FGF6, FGF7, FGF8, FGF9, FGFR1, FGFR1OP2, FGFR2, FGFR3, FGFR4, FGG, FGR, FIP1L1, FKBP1A, FKBP4, FLT3, FLT3LG, FMO3, FMOD, FN1, FNTA, FNTB, FOXM1, FOXO1, FOXO3, FOXO4, FOXO6, FRS2, FRS3, FURIN, FUS, FUT8, FXR1, FXYD1, FXYD2, FXYD3, FXYD4, FXYD6, FXYD7, FYN, FZD4, FZD5, FZD6, FZD7, FZD8, FZR1, G3BP1, G3BP2, G6PC1, G6PC3, GAA, GAB1, GAB2, GALE, GALK1, GALM, GALNS, GALNT1, GALNT12, GALNT3, GALT, GANAB, GAS6, GATAD2A, GATAD2B, GBE1, GBF1, GBP1, GBP2, GBP4, GBP6, GCC2, GCK, GCKR, GCLC, GCLM, GEMIN2, GEMIN4, GEMIN5, GEMIN6, GEMIN7, GEMIN8, GFPT1, GGCX, GGT1, GGT5, GJA1, GLB1, GNAI1, GNAI2, GNAI3, GNAS, GNAT3, GNAZ, GNB1, GNB2, GNB3, GNB4, GNB5, GNE, GNG10, GNG11, GNG12, GNG13, GNG2, GNG3, GNG4, GNG5, GNG7, GNG8, GNGT1, GNGT2, GNS, GOLGA2, GOLGA4, GOLGA7, GOLGB1, GP1BA, GP1BB, GP5, GP9, GPC1, GPC2, GPC3, GPC4, GPC5, GPC6, GPKOW, GPS2, GRB2, GRPEL1, GRSF1, GSDMD, GSDME, GSK3A, GSK3B, GSS, GTF2A1, GTF2A2, GTF2B, GTF2E1, GTF2E2, GTF2F1, GTF2F2, GTF2H1, GTF2H2, GTF2H3, GTF2H4, GTF2H5, GUCY2C, GUSB, GYG1, GYG2, GYS1, GYS2, GZMB, H2AB1, H2AC1, H2AC11, H2AC12, H2AC14, H2AC18, H2AC20, H2AC21, H2AC25, H2AC4, H2AC6, H2AC7, H2AJ, H2AX, H2AZ2, H2BC1, H2BC11, H2BC12, H2BC12L, H2BC13, H2BC14, H2BC15, H2BC17, H2BC18, H2BC21, H2BC26, H2BC3, H2BC4, H2BC5, H2BC9, H3-3A, H3C1, H3C15, H4C1, HAVCR1, HBA1, HBB, HBEGF, HCK, HDAC1, HDAC10, HDAC11, HDAC2, HDAC3, HDAC4, HDAC5, HDAC6, HDAC7, HDAC8, HDAC9, HDLBP, HEPH, HERC5, HES1, HES5, HEXA, HEXB, HEY1, HEY2, HEYL, HGF, HGS, HGSNAT, HHAT, HIBCH, HIP1, HK1, HLA-A, HLA-B, HLA-C, HLA-E, HLA-F, HLA-G, HLA-H, HLCS, HMG20B, HMGA1, HMGB1, HMOX1, HNRNPA0, HNRNPA1, HNRNPA2B1, HNRNPA3, HNRNPC, HNRNPD, HNRNPF, HNRNPH1, HNRNPH2, HNRNPK, HNRNPL, HNRNPM, HNRNPR, HNRNPU, HNRNPUL1, HPRT1, HRAS, HSP90AA1, HSP90AB1, HSPA1A, HSPA1B, HSPA5, HSPA8, HSPG2, HUS1, HYAL1, HYOU1, ICOS, IDH1, IDS, IDUA, IFIH1, IFNA1, IFNA10, IFNA14, IFNA16, IFNA17, IFNA2, IFNA21, IFNA4, IFNA5, IFNA6, IFNA7, IFNA8, IFNAR1, IFNAR2, IFNB1, IFNGR1, IFNGR2, IGF1R, IGHD, IGHG1, IGHG2, IGHG3, IGHG4, IGHM, IGHV, IGHV1-2, IGHV1-46, IGHV1-69, IGHV2-5, IGHV2-70, IGHV3-11, IGHV3-13, IGHV3-23, IGHV3-30, IGHV3-33, IGHV3-48, IGHV3-53, IGHV3-7, IGHV3-9, IGHV4-34, IGHV4-39, IGHV4-59, IGHV7-81, IGKC, IGKV1-12, IGKV1-16, IGKV1-17, IGKV1-5, IGKV1D-12, IGKV1D-16, IGKV1D-33, IGKV1D-39, IGKV2-29, IGKV2-30, IGKV2D-28, IGKV2D-30, IGKV2D-40, IGKV3-11, IGKV3-15, IGKV3-20, IGKV3D-20, IGKV4-1, IGKV5-2, IGLC1, IGLC2, IGLC3, IGLC6, IGLC7, IGLV, IGLV1-36, IGLV1-40, IGLV1-44, IGLV1-47, IGLV1-51, IGLV10-54, IGLV11-55, IGLV2-11, IGLV2-14, IGLV2-18, IGLV2-23, IGLV2-33, IGLV2-8, IGLV3-1, IGLV3-12, IGLV3-16, IGLV3-19, IGLV3-21, IGLV3-22, IGLV3-25, IGLV3-27, IGLV4-3, IGLV4-60, IGLV4-69, IGLV5-37, IGLV5-45, IGLV6-57, IGLV7-43, IGLV7-46, IGLV8-61, IHH, IKBKB, IKBKE, IKBKG, IL10, IL10RA, IL17A, IL17F, IL17RA, IL17RC, IL18, IL1A, IL1B, IL1R1, IL22, IL6, IL6R, IMPDH1, IMPDH2, IPO5, IPO7, IQGAP1, IRAK1, IRAK2, IRAK4, IRF3, IRF4, IRF7, IRS1, IRS2, ISCU, ISG15, ISY1, ITCH, ITGA2B, ITGA4, ITGB1, ITGB3, ITPR1, ITPR2, ITPR3, IVD, J01866, JAG1, JAG2, JAK1, JAK2, JAK3, JUN, JUNB, KANK1, KAT2A, KAT2B, KAT5, KCNJ11, KDELR1, KDM1A, KDM7A, KDR, KEAP1, KERA, KHK, KIAA1549, KIF5B, KIT, KITLG, KL, KLB, KLC1, KLKB1, KMT2D, KPNA1, KPNA2, KPNA3, KPNA4, KPNA5, KPNA7, KPNB1, KRAS, KREMEN1, KREMEN2, KSR1, KSR2, LARGE1, LARP1, LCK, LCT, LEO1, LFNG, LIG1, LIG4, LMBRD1, LMNA, LMNB1, LMO7, LRAT, LRP5, LRP6, LRRFIP1, LTF, LUM, LY6E, LY96, LYN, M11167, MAGT1, MAML1, MAML2, MAML3, MAMLD1, MAN1B1, MAN2A1, MAOA, MAP1B, MAP1LC3B, MAP2K1, MAP2K2, MAP2K3, MAP2K4, MAP2K6, MAP2K7, MAP3K11, MAP3K7, MAPK1, MAPK14, MAPK3, MAPK8, MAPK9, MAPKAP1, MAPRE3, MARK3, MASP1, MASP2, MAT1A, MAVS, MBD3, MBL2, MC2R, MCCC1, MCCC2, MCL1, MDM2, MECP2, MED1, MED10, MED11, MED12, MED13, MED13L, MED14, MED15, MED16, MED17, MED18, MED19, MED20, MED21, MED22, MED23, MED24, MED25, MED26, MED27, MED28, MED29, MED30, MED31, MED4, MED6, MED7, MED8, MED9, MEFV, MERTK, MET, MGAT1, MGAT2, MGAT4A, MGAT4B, MGAT4C, MGAT5, MIB1, MIB2, MIR21, MLH1, MLKL, MLST8, MMAA, MMAB, MMACHC, MMADHC, MMP9, MMUT, MNAT1, MOGS, MOV10, MPDU1, MPI, MPRIP, MRAS, MRC1, MRE11, MSH2, MSH3, MSH6, MSN, MTA1, MTA2, MTA3, MTOR, MTR, MTRR, MUC1, MUC12, MUC13, MUC15, MUC16, MUC17, MUC19, MUC2, MUC20, MUC21, MUC3A, MUC3B, MUC4, MUC5AC, MUC5B, MUC6, MUC7, MUCL1, MUTYH, MVB12A, MVB12B, MYC, MYD88, MYH2, MYH9, MYO10, MYO18A, MYO1C, MYO5A, MYO9B, NACA, NAGLU, NAGS, NAPEPLD, NBN, NCAN, NCBP1, NCBP2, NCK1, NCKAP1, NCKAP1L, NCKIPSD, NCOR1, NCOR2, NCSTN, NDC1, NEDD4L, NEIL1, NEIL3, NEK2, NELFA, NELFB, NELFCD, NELFE, NEU1, NEURL1, NEURL1B, NF1, NFE2L2, NFKB1, NFKB2, NFKBIA, NFKBIB, NHERF4, NHLRC1, NLRP12, NLRP3, NMI, NMRAL1, NMT1, NMT2, NOD1, NOD2, NOS2, NOTCH1, NOTCH2, NOTCH3, NOTCH4, NOX1, NOX4, NOXA1, NOXO1, NPIPB3, NPLOC4, NPM1, NR3C1, NR4A1, NRAS, NRBP1, NRG1, NRG2, NRG3, NRG4, NRP1, NT5E, NTF3, NTF4, NTHL1, NTRK2, NTRK3, NUCLEOLIN, NUDT21, NUP107, NUP133, NUP153, NUP155, NUP160, NUP188, NUP205, NUP210, NUP214, NUP35, NUP37, NUP42, NUP43, NUP50, NUP54, NUP58, NUP62, NUP85, NUP88, NUP93, NUP98, NUS1, OAS2, OGG1, OGN, OMD, OPLAH, OPN1LW, OPN1MW, OPN1SW, OS9, OST4, OSTC, OTC, P2RX4, P2RX7, P4HA1, P4HA2, P4HA3, P4HB, PABPC1, PABPN1, PACS1, PAF1, PAH, PAK2, PALB2, PALS1, PAPOLA, PAPSS1, PAPSS2, PARP1, PARP10, PARP14, PARP16, PARP4, PARP6, PARP8, PARP9, PATJ, PC, PCBP1, PCBP2, PCCA, PCCB, PCF11, PDCD1, PDCD6IP, PDGFA, PDGFB, PDGFRA, PDGFRB, PDIA3, PDPK1, PEBP1, PEX19, PGK1, PGM1, PHB1, PHF21A, PHF5A, PIK3AP1, PIK3C3, PIK3CA, PIK3CB, PIK3CD, PIK3CG, PIK3R1, PIK3R2, PIK3R3, PIK3R4, PIK3R5, PIK3R6, PIM1, PKLR, PLCG1, PLCG2, PLK2, PLRG1, PML, PMM2, PMS2, PNP, POLA1, POLA2, POLR2A, POLR2B, POLR2C, POLR2D, POLR2E, POLR2F, POLR2G, POLR2H, POLR2I, POLR2J, POLR2K, POLR2L, POM121, POM121C, POMC, POMGNT1, POMT1, POMT2, PORCN, PPFIBP1, PPIA, PPIB, PPIE, PPIG, PPIH, PPIL1, PPIL3, PPIL4, PPIL6, PPM1B, PPM1K, PPP1CA, PPP1CB, PPP1CC, PPP1R3C, PPP2CA, PPP2CB, PPP2R1A, PPP2R1B, PPP2R5A, PPP2R5B, PPP2R5C, PPP2R5D, PPP2R5E, PQBP1, PRCC, PRDX1, PRDX2, PRELP, PRF1, PRIM1, PRIM2, PRKACA, PRKACB, PRKACG, PRKAR1A, PRKAR1B, PRKAR2A, PRKAR2B, PRKCSH, PRKG1, PRKG2, PRKX, PRMT1, PROC, PROS1, PRPF19, PRPF6, PRPF8, PRR5, PSEN1, PSEN2, PSENEN, PSIP1, PSMA1, PSMA2, PSMA3, PSMA4, PSMA5, PSMA6, PSMA7, PSMB1, PSMB2, PSMB3, PSMB4, PSMB5, PSMB6, PSMB7, PSMC1, PSMC2, PSMC3, PSMC4, PSMC5, PSMC6, PSMD1, PSMD11, PSMD12, PSMD13, PSMD14, PSMD2, PSMD3, PSMD6, PSMD7, PSMD8, PSTPIP1, PTBP1, PTEN, PTGES3, PTK2, PTPN11, PTPN12, PTPN6, PUF60, PYCARD, QKI, RAB5A, RAB5B, RAB5C, RAB7A, RAC1, RAC2, RAD1, RAD17, RAD50, RAD51, RAD51AP1, RAD51B, RAD51C, RAD51D, RAD9A, RAD9B, RAE1, RAF1, RAN, RANBP1, RANBP2, RANGAP1, RAP1A, RAP1B, RB1, RBBP4, RBBP5, RBBP7, RBBP8, RBM10, RBM17, RBM22, RBM5, RBMX, RBP1, RBP4, RBPJ, RBX1, RCAN3, RCC1, RCOR1, RDH12, RDH5, RELA, REST, RETREG1, RFC2, RFC3, RFC4, RFC5, RFT1, RHAG, RHBDF2, RHNO1, RHOG, RICTOR, RIGI, RIPK1, RIPK2, RIPK3, RLBP1, RMI1, RMI2, RNASEK, RNF135, RNF185, RNF213, RNF43, RNF5, RNGTT, RNMT, RNPS1, ROCK1, ROCK2, RPA1, RPA2, RPA3, RPIA, RPL10, RPL10A, RPL10L, RPL11, RPL12, RPL13, RPL13A, RPL14, RPL15, RPL17, RPL18, RPL18A, RPL19, RPL21, RPL22, RPL22L1, RPL23, RPL23A, RPL24, RPL26, RPL26L1, RPL27, RPL27A, RPL28, RPL29, RPL3, RPL30, RPL31, RPL32, RPL34, RPL35, RPL35A, RPL36, RPL36A, RPL36AL, RPL37, RPL37A, RPL38, RPL39, RPL39L, RPL3L, RPL4, RPL41, RPL5, RPL6, RPL7, RPL7A, RPL8, RPL9, RPLP0, RPLP1, RPLP2, RPN1, RPN2, RPS10, RPS11, RPS12, RPS13, RPS14, RPS15, RPS15A, RPS16, RPS17, RPS18, RPS19, RPS2, RPS20, RPS21, RPS23, RPS24, RPS25, RPS26, RPS27, RPS27A, RPS27L, RPS28, RPS29, RPS3, RPS3A, RPS4X, RPS4Y1, RPS4Y2, RPS5, RPS6, RPS6KB2, RPS7, RPS8, RPS9, RPSA, RPTOR, RRBP1, RTF1, RTN3, RUNX1, S100A1, S100A8, S100A9, S1PR1, SAP18, SAP30, SAP30L, SAR1B, SBSPON, SCAP, SDC1, SDC2, SDC3, SDC4, SEC11A, SEC11C, SEC13, SEC23A, SEC24A, SEC24B, SEC24C, SEC24D, SEC31A, SEH1L, SEL1L, SEM1, SEMA5A, SEMA5B, SERPINE1, SERPING1, SF3A1, SF3A2, SF3A3, SF3B1, SF3B2, SF3B3, SF3B4, SF3B5, SF3B6, SFN, SFPQ, SFTA3, SFTPA1, SFTPA2, SFTPB, SFTPC, SFTPD, SGSH, SH3GL1, SH3GL2, SH3GL3, SH3KBP1, SHC1, SHH, SHOC2, SI, SIGMAR1, SIKE1, SIN3A, SKIC8, SKP1, SKP2, SLC11A2, SLC12A1, SLC12A3, SLC12A6, SLC16A1, SLC17A5, SLC17A8, SLC1A1, SLC1A3, SLC20A2, SLC22A12, SLC22A5, SLC24A1, SLC24A4, SLC24A5, SLC25A15, SLC25A4, SLC25A5, SLC25A6, SLC26A2, SLC26A3, SLC26A4, SLC27A4, SLC29A3, SLC2A1, SLC2A10, SLC2A2, SLC2A9, SLC33A1, SLC34A1, SLC34A2, SLC34A3, SLC35A1, SLC35A2, SLC35A3, SLC35C1, SLC35D1, SLC36A2, SLC37A4, SLC39A4, SLC3A1, SLC3A2, SLC40A1, SLC4A1, SLC4A4, SLC5A1, SLC5A2, SLC5A5, SLC5A7, SLC67A1, SLC6A14, SLC6A19, SLC6A2, SLC6A20, SLC6A3, SLC6A5, SLC7A7, SLC7A9, SLC9A6, SLC9A9, SLCO1B1, SLCO1B3, SLCO2A1, SMAD2, SMAD3, SMAD4, SMN1, SMNDC1, SNAP25, SND1, SNF8, SNRNP200, SNRNP40, SNRPA1, SNRPB, SNRPB2, SNRPD1, SNRPD2, SNRPD3, SNRPE, SNRPF, SNRPG, SNRPN, SNW1, SOD2, SOS1, SP1, SPCS1, SPCS2, SPCS3, SPON1, SPON2, SPRED1, SPRED2, SPRED3, SPTBN1, SQSTM1, SRC, SRD5A3, SRPK1, SRPK2, SRRM1, SRRM2, SRRT, SRSF1, SRSF11, SRSF2, SRSF3, SRSF4, SRSF5, SRSF6, SRSF7, SRSF9, SSPOP, SSRP1, ST3GAL1, ST3GAL2, ST3GAL3, ST3GAL4, ST6GAL1, ST6GALNAC2, ST6GALNAC3, ST6GALNAC4, STAM, STAM2, STAT1, STAT2, STAT3, STAT5A, STAT5B, STING1, STRA6, STRN, STT3A, STT3B, STX1A, STX1B, SUDS3, SUGP1, SUGT1, SUMO1, SUN2, SUPT16H, SUPT4H1, SUPT5H, SUZ12, SV2A, SV2B, SV2C, SYK, SYMPK, SYT1, SYT2, SYVN1, TAB1, TAB2, TAB3, TAF1, TAF10, TAF11, TAF12, TAF13, TAF15, TAF1L, TAF2, TAF3, TAF4, TAF4B, TAF5, TAF6, TAF7, TAF7L, TAF8, TAF9, TAF9B, TAL1, TALDO1, TAOK1, TBK1, TBL1X, TBL1XR1, TBP, TBXAS1, TCEA1, TCF7L2, TCN2, TENT4A, TFDP1, TFDP2, TFG, TGFA, TGFB1, TGFBR1, TGFBR2, THBS1, THBS2, THSD1, THSD4, THSD7A, THSD7B, TICAM1, TIMD4, TIRAP, TJP1, TKFC, TLN1, TLR1, TLR10, TLR2, TLR3, TLR4, TLR5, TLR6, TLR7, TLR8, TLR9, TMEM258, TMPRSS2, TNKS, TNKS2, TNRC6C, TOMM70, TOP3A, TOPBP1, TP53, TPM3, TPM4, TPMT, TPR, TPST1, TPST2, TRADD, TRAF2, TRAF3, TRAF6, TRAK1, TRAT1, TRIM24, TRIM25, TRIM27, TRIM28, TRIM4, TRIP11, TSC2, TSG101, TTR, TUBB, TUFM, TUSC3, TWIST1, TXN, TXNIP, TXNL4A, TXNRD1, TYK2, TYRO3, U2AF1, U2AF1L4, U2AF2, U2SURP, UBA1, UBA3, UBA5, UBA52, UBA6, UBA7, UBAP1, UBB, UBC, UBE2C, UBE2D1, UBE2D2, UBE2E1, UBE2I, UBE2L6, UBE2N, UBE2S, UBE2V1, UBR4, UFD1, UGT1A1, UGT1A4, UNC93B1, UPK1A, UVRAG, V00589, V00590, VAMP1, VAMP2, VAV1, VAV2, VAV3, VCAN, VCL, VCP, VEGFA, VHL, VIM, VPS11, VPS16, VPS18, VPS25, VPS28, VPS33A, VPS33B, VPS36, VPS37A, VPS37B, VPS37C, VPS37D, VPS39, VPS41, VPS45, VPS4A, VPS4B, VTA1, VTN, VWF, WAS, WASF1, WASF2, WASF3, WASL, WBP11, WDCP, WDR33, WDR48, WDR5, WIPF1, WIPF2, WIPF3, WNT3A, WNT5A, WRN, X03205, X04293, X59360, X59361, X59362, XAB2, XPO1, XRCC2, XRCC4, XRCC5, XRCC6, XRN1, YBX1, YES1, YWHAB, YWHAE, YWHAG, YWHAH, YWHAQ, YWHAZ, ZAP70, ZBP1, ZC3HAV1, ZC3HC1, ZCRB1, ZDHHC11, ZDHHC2, ZDHHC20, ZDHHC3, ZDHHC5, ZDHHC8, ZDHHC9, ZFYVE9, ZMYM2
Severe acute respiratory syndrome-related coronavirus genes: 1a, 3a, 3b, 6, 7a, 8b, 9b, E, M, N, NC_004718.3, S, rep
Human alphaherpesvirus 1 strain 17 genes: RIR1
Human herpesvirus 5 strain AD169 genes: UL36
Vaccinia virus WR genes: OPG199
Cowpox virus (Brighton Red) genes: OPG199
Influenza A virus (A/Puerto Rico/8/1934(H1N1)) genes: HA, M, NA, NP, NS, PA, PB1, PB2
Escherichia coli K-12 genes: acrA, acrB, acrD, bamA, bamB, bamC, bamD, bamE, bcsA, bcsB, bcsC, bcsE, bcsG, bcsQ, csgA, degP, dppA, dppB, dppC, dppD, dppF, dsbA, emrE, entS, exbB, exbD, fecA, fecB, fecC, fecD, fecE, feoA, feoB, fepA, fepB, fepC, fepD, fepG, fes, fhuB, fhuC, fhuD, fimH, fkpA, fliC, gdx, gyrA, gyrB, hlyE, lepB, macA, macB, mdfA, mdtA, mdtB, mdtC, mdtE, mdtF, mppA, mrcB, secA, secE, secG, secY, skp, surA, tolC, tonB, yqjH, yqjI, znuA, znuB, znuC
Neisseria meningitidis MC58 genes: porB
Chlamydia trachomatis D/UW-3/CX genes: mip
Leishmania major genes: LPG1G2
Listeria monocytogenes EGD-e genes: inlA, inlB
Listeria monocytogenes EGD genes: inlB
Clostridium phage c-st genes: Unknown
Clostridium botulinum D phage genes: botD
Clostridium botulinum genes: HA-33, botA, botB, botE, botF, botG, ha17, ha70, ntnha
Clostridium tetani E88 genes: tetX
Corynephage beta genes: Unknown
Escherichia coli genes: AAC(6')-Ib, bla, chuA, draE, eltA, eltB, fyuA, hbp, hlyA, hlyB, hlyD, iutA, oqxA, papGI, pef, qnr, rrsA, sta1, sta2, sta3, tetA, tetB, yhjR
Bacillus anthracis genes: cya, lef, pagA
Mycobacterium tuberculosis H37Rv genes: PPE2, Rv1410c, Rv2895c, Rv3364c, Rv3654c, Rv3655c, ahpC, ahpD, ahpE, aldR, bfr, bfrB, cpnT, dlaT, eis, esxA, esxG, esxH, fgd1, glbN, irtA, irtB, katG, lpdC, lprG, lprM, mscR, msrA, ndkA, oppA, oppB, oppC, oppD, pstS1, ptpA, rpoA, rpoB, rpoC, rpoZ, sapM, secA1, secA2, secD, secE, secF, secG, secY, sodB, sodC, tpx, trxA, trxB
Mycobacterium tuberculosis CDC1551 genes: MT2748, ggt-1, trx-2
Escherichia coli ETEC H10407 genes: gspC2, gspD2, gspS2
Escherichia coli 536 genes: sfaS
Klebsiella pneumoniae genes: KPC-2, U33121, armA, bla, blaSHV-12, mrkD, rmtB, rmtC, rmtD, rmtF, rmtG, rmtH
Escherichia coli UTI89 genes: UTI89_C2180, ybtP
Escherichia coli O157:H7 genes: efeB, efeO, efeU, nleF
Escherichia coli O127:H6 str. E2348/69 genes: espC
Shigella flexneri genes: ipaH9.8, ospC3
Dengue virus 2 Thailand/16681/84 genes: Unknown
dengue virus type 2 genes: DENCMEMSB
HIV-1 M:B_HXB2R genes: env, gag, gag-pol, nef, rev, tat, vif, vpr, vpu
Human immunodeficiency virus 1 genes: EMBL:AF033819
Human respiratory syncytial virus A genes: KT992094, U39662
Human respiratory syncytial virus A2 genes: 1B, 1C, F, G, L, M, M2-1, M2-2, N, P, SH
Human herpesvirus 5 strain Merlin genes: CVC1, CVC2, DBP, DUT, HELI, IRS1, MCP, NEC1, NEC2, RIR1, RL1, RL10, RL11, RL8A, RL9A, SCP, TRM1, TRM2, TRM3, TRS1, TRX1, TRX2, UL102, UL103, UL104, UL11, UL111A, UL112/UL113, UL114, UL117, UL119/UL118, UL120, UL121, UL122, UL123, UL124, UL13, UL130, UL131A, UL132, UL133, UL138, UL14, UL144, UL146, UL147, UL147A, UL148, UL15A, UL16, UL17, UL18, UL2, UL21A, UL22A, UL23, UL24, UL25, UL26, UL27, UL29, UL31, UL32, UL34, UL35, UL36, UL37, UL38, UL4, UL41A, UL43, UL44, UL47, UL48, UL5, UL52, UL54, UL69, UL7, UL70, UL71, UL74, UL76, UL78, UL79, UL80, UL82, UL83, UL84, UL87, UL88, UL9, UL91, UL92, UL94, UL95, UL96, UL97, UL98, UL99, US10, US11, US12, US13, US14, US16, US17, US18, US19, US2, US20, US22, US23, US24, US26, US27, US28, US3, US30, US32, US33A, US34, US34A, US8, US9, gB, gH, gL, gM, gN
Human betaherpesvirus 5 genes: AY446894, RNA4.9
Influenza A virus genes: NS, Unknown
Hepatitis C Virus genes: NS5B
Severe acute respiratory syndrome coronavirus 2 genes: 3a, 6, 7a, 8, 9b, E, M, MN908947.3, N, ORF1ab, S, rep